Candidate Homo sapiens genes, from OCR of the figure and alias matching: HLA-G, XCL2, CCL3L3, KIR2DS1, KIR2DL4, LILRB1, PBX1, OGN, PTN

Caption: The functional dialogue between dNK cells and EVT cells at the maternal-fetal interface. HLA-G Cycle and Gal-9/Tim-3 signal inhibit/impair degranulation process and control the cytotoxicity of dNK Cells. Human dNK cells selectively transfer GNLY but not granzymes via nanotubes to EVT cells. Transferred GNLY kills intracellular bacteria without killing the EVT cells. Sialylated protein on the target cell promotes nanotube formation, while its receptor on dNK cells need further research. KIR/HLA allorecognition system (KIR2DS1-HLA-C2 and KIR2DL4-HLA-G) drives EVT cells invasion and uterine artery remodeling via synthesizing a series of soluble factors. HLA-G-LILRB1 signal activates the PI3K-AKT pathway and drives the expression of transcription factor PBX1. Furthermore, PBX1 upregulates the transcription of the GPF including PTN and OGN and promotes fetal development.
Paper: Decidual Natural Killer Cells: A Good Nanny at the Maternal-Fetal Interface During Early Pregnancy. Yuefang Liu, et al. Front Immunol. 2021;12:663660. PMC8149889, F2
Pathway figure: Decidual Natural Killer Cells: A Good Nanny at the Maternal-Fetal Interface During Early Pregnancy
